# Ribonuclease MRP complex
Type: complex
Organism: Homo sapiens
Identifier: SIGNOR-C570
Members: POP7, RPP14, POP5, POP4, RPP30, C18orf21, POP1, RPP25, RPP38, RPP40, NEPRO

Curated causal relations that act on it:
1. C18orf21 (Ribonuclease MRP protein subunit p24) is a component of Ribonuclease MRP complex (complex).
  Evidence (PMID 40413743; Homo sapiens): Human RNase MRP is a ribonucleoprotein (RNP) enzyme that processes precursor rRNA (pre-rRNA) at ITS1 site 2 and may have additional activities.Using a genome-wide forward genetic screening that leveraged the requirement of RNase MRP and RNase P for reporter translation, we identified two poorly characterized yet highly enriched human genes, c18orf21 and c3orf17, which we named ribonuclease MRP subunit P24 (RMP24) and RMP64, respectively. We demonstrate that these two genes are specifically required for the activity of human RNase MRP but not RNase P. The protein products of RMP24 and RMP64 associate extensively and exclusively with the only known human RNase MRP-specific component, MRP RNA, but not with the RNase P-specific H1 RNA. Our findings establish Rmp24 and Rmp64 as human protein components unique to RNase MRP.
2. NEPRO (Ribonuclease MRP subunit P64) is a component of Ribonuclease MRP complex (complex).
  Evidence (PMID 40413743; Homo sapiens): Human RNase MRP is a ribonucleoprotein (RNP) enzyme that processes precursor rRNA (pre-rRNA) at ITS1 site 2 and may have additional activities.Using a genome-wide forward genetic screening that leveraged the requirement of RNase MRP and RNase P for reporter translation, we identified two poorly characterized yet highly enriched human genes, c18orf21 and c3orf17, which we named ribonuclease MRP subunit P24 (RMP24) and RMP64, respectively. We demonstrate that these two genes are specifically required for the activity of human RNase MRP but not RNase P. The protein products of RMP24 and RMP64 associate extensively and exclusively with the only known human RNase MRP-specific component, MRP RNA, but not with the RNase P-specific H1 RNA. Our findings establish Rmp24 and Rmp64 as human protein components unique to RNase MRP.
3. POP1 (Ribonucleases P/MRP protein subunit POP1) is a component of Ribonuclease MRP complex (complex).
  Evidence (PMID 40413743; Homo sapiens): Human RNase MRP is a ribonucleoprotein (RNP) enzyme that processes precursor rRNA (pre-rRNA) at ITS1 site 2 and may have additional activities.Using a genome-wide forward genetic screening that leveraged the requirement of RNase MRP and RNase P for reporter translation, we identified two poorly characterized yet highly enriched human genes, c18orf21 and c3orf17, which we named ribonuclease MRP subunit P24 (RMP24) and RMP64, respectively. We demonstrate that these two genes are specifically required for the activity of human RNase MRP but not RNase P. The protein products of RMP24 and RMP64 associate extensively and exclusively with the only known human RNase MRP-specific component, MRP RNA, but not with the RNase P-specific H1 RNA. Our findings establish Rmp24 and Rmp64 as human protein components unique to RNase MRP.
4. POP4 (Ribonuclease P protein subunit p29) is a component of Ribonuclease MRP complex (complex).
  Evidence (PMID 40413743; Homo sapiens): Human RNase MRP is a ribonucleoprotein (RNP) enzyme that processes precursor rRNA (pre-rRNA) at ITS1 site 2 and may have additional activities.Using a genome-wide forward genetic screening that leveraged the requirement of RNase MRP and RNase P for reporter translation, we identified two poorly characterized yet highly enriched human genes, c18orf21 and c3orf17, which we named ribonuclease MRP subunit P24 (RMP24) and RMP64, respectively. We demonstrate that these two genes are specifically required for the activity of human RNase MRP but not RNase P. The protein products of RMP24 and RMP64 associate extensively and exclusively with the only known human RNase MRP-specific component, MRP RNA, but not with the RNase P-specific H1 RNA. Our findings establish Rmp24 and Rmp64 as human protein components unique to RNase MRP.
5. POP5 (Ribonuclease P/MRP protein subunit POP5) is a component of Ribonuclease MRP complex (complex).
  Evidence (PMID 40413743; Homo sapiens): Human RNase MRP is a ribonucleoprotein (RNP) enzyme that processes precursor rRNA (pre-rRNA) at ITS1 site 2 and may have additional activities.Using a genome-wide forward genetic screening that leveraged the requirement of RNase MRP and RNase P for reporter translation, we identified two poorly characterized yet highly enriched human genes, c18orf21 and c3orf17, which we named ribonuclease MRP subunit P24 (RMP24) and RMP64, respectively. We demonstrate that these two genes are specifically required for the activity of human RNase MRP but not RNase P. The protein products of RMP24 and RMP64 associate extensively and exclusively with the only known human RNase MRP-specific component, MRP RNA, but not with the RNase P-specific H1 RNA. Our findings establish Rmp24 and Rmp64 as human protein components unique to RNase MRP.
6. POP7 (Ribonuclease P protein subunit p20) is a component of Ribonuclease MRP complex (complex).
  Evidence (PMID 40413743; Homo sapiens): Human RNase MRP is a ribonucleoprotein (RNP) enzyme that processes precursor rRNA (pre-rRNA) at ITS1 site 2 and may have additional activities.Using a genome-wide forward genetic screening that leveraged the requirement of RNase MRP and RNase P for reporter translation, we identified two poorly characterized yet highly enriched human genes, c18orf21 and c3orf17, which we named ribonuclease MRP subunit P24 (RMP24) and RMP64, respectively. We demonstrate that these two genes are specifically required for the activity of human RNase MRP but not RNase P. The protein products of RMP24 and RMP64 associate extensively and exclusively with the only known human RNase MRP-specific component, MRP RNA, but not with the RNase P-specific H1 RNA. Our findings establish Rmp24 and Rmp64 as human protein components unique to RNase MRP.
7. RPP14 (Ribonuclease P protein subunit p14) is a component of Ribonuclease MRP complex (complex).
  Evidence (PMID 40413743; Homo sapiens): Human RNase MRP is a ribonucleoprotein (RNP) enzyme that processes precursor rRNA (pre-rRNA) at ITS1 site 2 and may have additional activities.Using a genome-wide forward genetic screening that leveraged the requirement of RNase MRP and RNase P for reporter translation, we identified two poorly characterized yet highly enriched human genes, c18orf21 and c3orf17, which we named ribonuclease MRP subunit P24 (RMP24) and RMP64, respectively. We demonstrate that these two genes are specifically required for the activity of human RNase MRP but not RNase P. The protein products of RMP24 and RMP64 associate extensively and exclusively with the only known human RNase MRP-specific component, MRP RNA, but not with the RNase P-specific H1 RNA. Our findings establish Rmp24 and Rmp64 as human protein components unique to RNase MRP.
8. RPP25 (Ribonuclease P protein subunit p25) is a component of Ribonuclease MRP complex (complex).
  Evidence (PMID 40413743; Homo sapiens): Human RNase MRP is a ribonucleoprotein (RNP) enzyme that processes precursor rRNA (pre-rRNA) at ITS1 site 2 and may have additional activities.Using a genome-wide forward genetic screening that leveraged the requirement of RNase MRP and RNase P for reporter translation, we identified two poorly characterized yet highly enriched human genes, c18orf21 and c3orf17, which we named ribonuclease MRP subunit P24 (RMP24) and RMP64, respectively. We demonstrate that these two genes are specifically required for the activity of human RNase MRP but not RNase P. The protein products of RMP24 and RMP64 associate extensively and exclusively with the only known human RNase MRP-specific component, MRP RNA, but not with the RNase P-specific H1 RNA. Our findings establish Rmp24 and Rmp64 as human protein components unique to RNase MRP.
9. RPP30 (Ribonuclease P protein subunit p30) is a component of Ribonuclease MRP complex (complex).
  Evidence (PMID 40413743; Homo sapiens): Human RNase MRP is a ribonucleoprotein (RNP) enzyme that processes precursor rRNA (pre-rRNA) at ITS1 site 2 and may have additional activities.Using a genome-wide forward genetic screening that leveraged the requirement of RNase MRP and RNase P for reporter translation, we identified two poorly characterized yet highly enriched human genes, c18orf21 and c3orf17, which we named ribonuclease MRP subunit P24 (RMP24) and RMP64, respectively. We demonstrate that these two genes are specifically required for the activity of human RNase MRP but not RNase P. The protein products of RMP24 and RMP64 associate extensively and exclusively with the only known human RNase MRP-specific component, MRP RNA, but not with the RNase P-specific H1 RNA. Our findings establish Rmp24 and Rmp64 as human protein components unique to RNase MRP.
10. RPP38 (Ribonuclease P protein subunit p38) is a component of Ribonuclease MRP complex (complex).
  Evidence (PMID 40413743; Homo sapiens): Human RNase MRP is a ribonucleoprotein (RNP) enzyme that processes precursor rRNA (pre-rRNA) at ITS1 site 2 and may have additional activities.Using a genome-wide forward genetic screening that leveraged the requirement of RNase MRP and RNase P for reporter translation, we identified two poorly characterized yet highly enriched human genes, c18orf21 and c3orf17, which we named ribonuclease MRP subunit P24 (RMP24) and RMP64, respectively. We demonstrate that these two genes are specifically required for the activity of human RNase MRP but not RNase P. The protein products of RMP24 and RMP64 associate extensively and exclusively with the only known human RNase MRP-specific component, MRP RNA, but not with the RNase P-specific H1 RNA. Our findings establish Rmp24 and Rmp64 as human protein components unique to RNase MRP.
11. RPP40 (Ribonuclease P protein subunit p40) is a component of Ribonuclease MRP complex (complex).
  Evidence (PMID 40413743; Homo sapiens): Human RNase MRP is a ribonucleoprotein (RNP) enzyme that processes precursor rRNA (pre-rRNA) at ITS1 site 2 and may have additional activities.Using a genome-wide forward genetic screening that leveraged the requirement of RNase MRP and RNase P for reporter translation, we identified two poorly characterized yet highly enriched human genes, c18orf21 and c3orf17, which we named ribonuclease MRP subunit P24 (RMP24) and RMP64, respectively. We demonstrate that these two genes are specifically required for the activity of human RNase MRP but not RNase P. The protein products of RMP24 and RMP64 associate extensively and exclusively with the only known human RNase MRP-specific component, MRP RNA, but not with the RNase P-specific H1 RNA. Our findings establish Rmp24 and Rmp64 as human protein components unique to RNase MRP.